Lipoprotein biosynthesis (diacylglyceryl transfer) in Burkholderia lata (strain ATCC 17760 / DSM 23089 / LMG 22485 / NCIMB 9086 / R18194 / 383)

Class: Protein modification

Member: Phosphatidylglycerol--prolipoprotein diacylglyceryl transferase, gene lgt (Bcep18194_A5791), UniProt Q39DT1, EC 2.5.1.145
  L-cysteinyl-[prolipoprotein] + a 1,2-diacyl-sn-glycero-3-phospho-(1'-sn-glycerol) = an S-1,2-diacyl-sn-glyceryl-L-cysteinyl-[prolipoprotein] + sn-glycerol 1-phosphate + H(+) [RHEA:56712]
  Location: Cell inner membrane; Multi-pass membrane protein
  Function: Catalyzes the transfer of the diacylglyceryl group from phosphatidylglycerol to the sulfhydryl group of the N-terminal cysteine of a prolipoprotein, the first step in the formation of mature lipoproteins.
  Evidence for the pathway: by sequence model
